RPS15 (SGD:S000005400)
Organism: Saccharomyces cerevisiae S288C
Type: Gene Ontology causal activity model

Annotated activities:
- RPS15 acts in cytoplasmic translation [author statement without traceable support: PMID 9559554]
- RPS15 acts in ribosomal subunit export from nucleus [mutant phenotype: PMID 15167894]
- RPS15 has structural constituent of ribosome [author statement without traceable support: PMID 9559554]
Other statements:
- RPS15 (part of cytosolic small ribosomal subunit) [author statement without traceable support: PMID 9559554]